How traditional Chinese medicine can prevent recurrence of common bile duct stones after endoscopic retrograde cholangiopancreatography?
How traditional Chinese medicine can prevent recurrence of common bile duct stones after endoscopic retrograde cholangiopancreatography?. Haoyu Bian, et al. Front Pharmacol. 2024;15:1363071. PMC11039848, F2

Bile acid synthesis pathway. In the classical synthetic pathway, Cytochrome P450 Family 7 Subfamily A Member 1 (CYP7A1) is the first step and the major rate-limiting enzyme in the classical pathway catalysing bile acid synthesis, followed by generation of cholic acid (CA) and chenodeoxycholic acid (CDCA) by Cytochrome P450 Family 8 Subfamily B Member 1 (CYP8B1) and Cytochrome P450 Family 27 Subfamily A Member 1 (CYP27A1) enzymes, with the classical pathway accounting for 90% of bile acid synthesis. In the alternative pathway, cholesterol is catalysed by CYP27A1 and CYP78B1 to produce CDCA-based bile acids, and the generated CA and CDCA are then modified by bile acid-CoA synthetase (BACS) and bile acid Coenzyme A: amino acid N-acyltransferase (BAAT), and then enter the intestinal tract along with the bile in the form of conjugated bile acids, and in the intestinal tract by bile salt hydrolase (BSH), Hydroxysteroid dehydrogenase (HSDH) to become deoxycholic acid (DCA), lithocholic acid (LCA), ursodeoxycholic acid (UDCA) and other secondary bile acids, and then eliminated from the body.

Automatic matches of the figure's words to Homo sapiens gene names (unchecked): CYP7A1, CYP27A1, CYP8B1, CYP7B1, BAAT
